Malonyl-CoA biosynthesis in Burkholderia pseudomallei (strain 1106a)

Class: Lipid metabolism

Sub-pathway: malonyl-CoA from acetyl-CoA
Step 1 of 1: Acetyl-coenzyme A carboxylase carboxyl transferase subunit alpha, gene accA (BURPS1106A_2594), UniProt A3NWX6, EC 2.1.3.15
  N(6)-carboxybiotinyl-L-lysyl-[protein] + acetyl-CoA = N(6)-biotinyl-L-lysyl-[protein] + malonyl-CoA [RHEA:54728]
  Location: Cytoplasm
  Evidence for the pathway: by sequence model
